Organism: Pseudomonas aeruginosa (strain ATCC 15692 / DSM 22644 / CIP 104116 / JCM 14847 / LMG 12228 / 1C / PRS 101 / PAO1)

Sub-pathway: UDP from UMP (UMPK route)
Step 1 of 1: Uridylate kinase, gene pyrH (PA3654), UniProt O82852, EC 2.7.4.22
  UMP + ATP = UDP + ADP [RHEA:24400]
  Regulation: Inhibited by UTP.
  Location: Cytoplasm
  Evidence for the pathway: by sequence model

Sub-pathway: CTP from UDP
Step 2 of 2: CTP synthase, gene pyrG (PA3637), UniProt Q9HXZ4, EC 6.3.4.2
  UTP + L-glutamine + ATP + H2O = CTP + L-glutamate + ADP + phosphate + 2 H(+) [RHEA:26426]
  L-glutamine + H2O = L-glutamate + NH4(+) [RHEA:15889]
  UTP + NH4(+) + ATP = CTP + ADP + phosphate + 2 H(+) [RHEA:16597]
  Regulation: Allosterically activated by GTP, when glutamine is the substrate; GTP has no effect on the reaction when ammonia is the substrate. The allosteric effector GTP functions by stabilizing the protein conformation that binds the tetrahedral intermediate(s) formed during glutamine hydrolysis. Inhibited by the product CTP, via allosteric rather than competitive inhibition.
  Function: Catalyzes the ATP-dependent amination of UTP to CTP with either L-glutamine or ammonia as the source of nitrogen. Regulates intracellular CTP levels through interactions with the four ribonucleotide triphosphates.
  Evidence for the pathway: by sequence model

Pathway: CTP biosynthesis via de novo pathway (pyrimidine metabolism) in Pseudomonas aeruginosa (strain ATCC 15692 / DSM 22644 / CIP 104116 / JCM 14847 / LMG 12228 / 1C / PRS 101 / PAO1).
